Pathway figure: ReNE: A Cytoscape Plugin for Regulatory Network Enhancement
Paper: ReNE: A Cytoscape Plugin for Regulatory Network Enhancement. Gianfranco Politano, et al. PLoS One. 2014;9(12):e115585. PMC4277354, F6
Automatic matches of the figure's words to Homo sapiens gene names (unchecked): AN, TRA, DAD1, HTRA2, SDHA, GNAL, CYCS, CASP9, PRKACA, CREB1, HNF4A, PPIF, HSF1, ESR1, REST, DRD2, DRD1, PARK7, SNCAIP, PINK1, GNAI1

Caption: (1) The entire enhanced network. (2) Zoomed section highlighting the role of HNF4A as mediator of miR-3646 acting as hub for the inner regulation of the pathway.
